Reaction: (E)-caffeoyl-CoA (MNXM1369521) + L-quinate (MNXM736788) = CoA (MNXM727276) + chlorogenate (MNXM727308)
Mass and charge balanced.

The same reaction in each source database:
- KEGG: Caffeoyl-CoA + Quinate <=> CoA + Chlorogenate
- MetaCyc: chlorogenate + coenzyme A <=> (E)-caffeoyl-CoA + L-quinate
- Rhea: L-quinate + (E)-caffeoyl-CoA = chlorogenate + CoA
- ModelSEED: Quinate + Caffeoyl-CoA = CoA + Chlorogenate

Names: caffeoyl-CoA:quinate O-(3,4-dihydroxycinnamoyl)transferase; Caffeoyl-CoA:quinate O-(3,4-dihydroxycinnamoyl)transferase; Caffeoyl quinic acid:quinate hydroxycinnamoyltransferase; Caffeoyl-CoA:quinate O-(hydroxycinnamoyl)transferase; R01945; caffeoyl quinic acid:quinate hydroxycinnamoyltransferase; rxn1115_m; rxn1115_r; rxn1115_p; shikimate O-hydroxycinnamoyltransferase; quinate O-hydroxycinnamoyltransferase
EC numbers: 2.3.1; 2.3.1.133 (shikimate O-hydroxycinnamoyltransferase); 2.3.1.99 (quinate O-hydroxycinnamoyltransferase); 3.1.2.-
Source identifiers: KEGG R01945, MetaCyc RXN-2622, Rhea 82247, ModelSEED rxn01429, ModelSEED rxn32778, ModelSEED rxn32780, ModelSEED rxn32781
MetaNetX MNXR195663
